SynGO synapse annotation of Nptx2
Organism: Mus musculus
Type: Gene Ontology causal activity model
Rationale: Figure 2h: Electron microscopy analysis of neuronal pentraxin-2 (NPTX2) showed immunogold particles at presynaptic terminals connected to a postsynapse expressing gastrin-releasing peptide receptors (GRPRs) in the spinal dorsal horn.. Experimental description: M&M: "Post-embedding immunoelectron microscopy Mice injected with AAV-GrprP-mCherry 14 days after DCP treatment were ..." antibody: rabbit anti-PAX2 (1:1000; 71-6000, Invitrogen)
Gene products: Nptx2

Annotated activities:
1. activity of Nptx2 [PMID 35501343]
   occurs in: presynapse (part of spinal cord) [PMID 35501343]